Paper: PMC6207291
Pathway figure: Functional role of the novel phosphorylation site serine 811 (S811).The amino (N)-terminal domain of NCC contains several key phosphorylation sites (T55/T66) that are essential for NCC activity and plasma membrane abundance
